One subsystem of OptFlux repository model Nmb_iTM560, a genome-scale metabolic model of an organism that the file does not name: 1 reaction and 1 gene.
The model file names no subsystems; reactions are grouped by the subsystem or pathway that their identifiers have in BiGG, VMH, KEGG or MetaCyc, so a group may be only a fragment of its pathway.

- ATP C10H12N5O13P3 + L-Glutamate + Ammonium -> ADP C10H12N5O10P2 + L-Glutamine + H+ + Phosphate in the cytosol. Glutamine synthetase (EC 6.3.1.2), encoded by NMB0359.

Subsystem: Glutamate metabolism